Ortholog: enkurin domain-containing protein 1
KEGG ortholog K27678
Symbol: ENKD1

Functional classification
  KEGG Orthology (KO) > Brite Hierarchies > Protein families: genetic information processing > Chromosome and associated proteins
  KEGG Orthology (KO) > Brite Hierarchies > Protein families: signaling and cellular processes > Cilium and associated proteins
  Chromosome and associated proteins > Eukaryotic type > Centrosome formation proteins > Centrosome duplication proteins > Other centrosome duplication proteins
  Cilium and associated proteins > Primary cilia and associated proteins > Other primary cilia associated proteins

Genes in model organisms
  Homo sapiens (human): ENKD1
  Mus musculus (house mouse): Enkd1
  Drosophila melanogaster (fruit fly): CG11125
  Rattus norvegicus (rat): Enkd1
  Danio rerio (zebrafish): enkd1

Cross-references
  GO: 0043014

References
  Song T et al. ENKD1 promotes CP110 removal through competing with CEP97 to initiate ciliogenesis. EMBO Rep 23:e54090 (2022) PMID:35301795
